fkbpl (ZFIN:ZDB-GENE-030131-4744)
Organism: Danio rerio
Type: Gene Ontology causal activity model

Annotated activities:
- fkbpl acts causally upstream of or within vasculature development [mutant phenotype: PMID 25767277]